Organism: Escherichia coli K-12 MG1655
Source: RegulonDB 14.5
Regulator type: small RNA
Targets: 1 genes (0 activated, 1 repressed, 0 both)
Sequences: binding site in capitals, flanks in lower case

Regulated transcription units and genes:
- ftsZ: ftsZ, cell division protein FtsZ
    repressor, site tcgccaacaaGGGGTTAAACATCACCTGGCGGCAGGCATTGTATTAACCGGTGGCGCAGCGCAGATCGAAGGTCTTGCAGCCTGTGCTCAGCGCGTGTTTCATACGCAAGTGCGTATCGGCGCGCCGCTGAACATTACCGGTTTAACGGATTATGCTCAGGAGCCGTATTATTCGACGGCGGTGGGATTGCTTCACTATGGGAAAGAGTCACATCTTAACGGTGAAGCTGAAGTAGAAAAACGTGTTACAGCATCAGTTGGCTCGTGGATCAAGCGACTCAATAGTTGGCTGCGAAAAGAGTTTTAATTTTTATGAGGCCGACGATGATTACGGCCTCAGGCGACAGGCACAAATCGGAGAGAAACTATGTTTGAACCAATGGAACTTACCAATGACGCGGTGATTAAAGTCATCGGCGTCGGCGGCGGCGGCGGTAATGCTGTTGAACACATGGTGCGCGAGCGCATTGAAGGTGTTGAATTCTTCGCGGTAAATACCGATGCACAAGCGCTGCGTAAAACAGCGGTTGGACAGACGATTCAAATCGGTAGCGGTATCACcaaaggactg at -82.0 from the first gene; weak evidence (inferred from mutant phenotype). PMID 36338044

Regulon: StfZ regulon
Encoded by: stfZ
Also called: StfZ
